# Cobalamin regulon

Organism: Clostridium botulinum A str. ATCC 3502
Source: RegPrecise 3
Regulator type: RNA regulatory element
Size: 42 genes in 1 operons
Method: comparative genomics reconstruction; positions are relative to the first gene's start codon

Regulated operons:
Operon cbiP-cbiB-cobD-cbiM-cbiN-cbiQ-cysG1-hemC-cobA-hemD-CBO0922-hemB-cbiA-cbiC-CBO0926-wrbA-Cbei_2684-CBO0929-CBO0930-CBO0931-CD0837-CBO0934-CBO0935-cbiD-cbiE-CBO0938-cbiT-CBO0940-CBO0941-CBO0941A-CBO0942-CBO0943-CBO0944-Cbei_3085-cbiL-cbiF-cbiG-cbiH-cbiJ-cblT-cbiK-pduX-btuR
  Element: TTTAATAAAAAGATT... at -323 (score 122.7)
  cbiP (CBO0914): Cobyric acid synthase
  cbiB (CBO0915): Adenosylcobinamide-phosphate synthase
  cobD (CBO0916): L-threonine 3-O-phosphate decarboxylase (EC 4.1.1.81)
  cbiM (CBO0917): Substrate-specific component CbiM of cobalt ECF transporter
  cbiN (CBO0917A): Additional substrate-specific component CbiN of cobalt ECF transporter
  cbiQ (CBO0918): Transmembrane component CbiQ of energizing module of cobalt ECF transporter
  cysG1 (CBO0919): Siroheme synthase / Precorrin-2 oxidase (EC 1.3.1.76) / Sirohydrochlorin ferrochelatase (EC 4.99.1.4)
  hemC (CBO0920): Porphobilinogen deaminase (EC 2.5.1.61)
  cobA-hemD (CBO0921): Uroporphyrinogen-III methyltransferase (EC 2.1.1.107) / Uroporphyrinogen-III synthase (EC 4.2.1.75)
  CBO0922: hypothetical protein
  hemB (CBO0923): Porphobilinogen synthase (EC 4.2.1.24)
  cbiA (CBO0924): Cobyrinic acid A,C-diamide synthase
  cbiC (CBO0925): Cobalt-precorrin-8x methylmutase (EC 5.4.1.2)
  CBO0926: CAAX amino terminal protease family
  wrbA (CBO0927): Iron-sulfur flavoprotein
  Cbei_2684 (CBO0928): HD domain protein
  CBO0929: hypothetical protein
  CBO0930: Transcriptional regulator, MerR family
  CBO0931: Acetyltransferase (EC 2.3.1.-)
  CD0837 (CBO0933): Nitroreductase family protein
  CBO0934: membrane protein
  CBO0935: Glutamate-rich protein grpB
  cbiD (CBO0936): Cobalt-precorrin-6 synthase, anaerobic
  cbiE (CBO0937): Cobalt-precorrin-6y C5-methyltransferase (EC 2.1.1.-)
  CBO0938: CAAX amino terminal protease family protein
  cbiT (CBO0939): Cobalt-precorrin-6y C15-methyltransferase [decarboxylating] (EC 2.1.1.-)
  CBO0940: hypothetical protein
  CBO0941: hypothetical protein
  CBO0941A: membrane protein
  CBO0942: membrane protein
  CBO0943: hypothetical protein
  CBO0944: Predicted secreted nucleic acid binding protein
  Cbei_3085 (CBO0945): Isochorismatase (EC 3.3.2.1)
  cbiL (CBO0946): Cobalt-precorrin-2 C20-methyltransferase (EC 2.1.1.130)
  cbiF (CBO0947): Cobalt-precorrin-4 C11-methyltransferase (EC 2.1.1.133)
  cbiG (CBO0948): Cobalamin biosynthesis protein CbiG
  cbiH (CBO0949): Cobalt-precorrin-3b C17-methyltransferase
  cbiJ (CBO0950): Cobalt-precorrin-6x reductase (EC 1.3.1.54)
  cblT (CBO0951): Substrate-specific component CblT of predicted B12-regulated ECF transporter for dimethylbenzimidazole
  cbiK (CBO0952): Sirohydrochlorin cobaltochelatase CbiK (EC 4.99.1.3)
  pduX (CBO0953): Threonine kinase in B12 biosynthesis
  btuR (CBO0954): Cob(I)alamin adenosyltransferase (EC 2.5.1.17)

Biological process: Cobalamin biosynthesis
Effector: Adenosylcobalamin
Regulator family: RF00174
Regulog: Cobalamin - Clostridiaceae
